protein binding enabled by tmem11 (D. reio)
Organism: Danio rerio
Type: Gene Ontology causal activity model
Gene products: tmem11

Activities:
1. protein binding, enabled by tmem11 [physical interaction: PMID 39149412]
Other statements:
- tmem11 (located in mitochondrial outer membrane) [direct assay: PMID 39149412]